Relations of Homo sapiens IBA57 in Comparative Toxicogenomics Database, through Pathway Commons
Gene-to-gene relations here were derived automatically, often by joining two papers through a shared chemical. They need not mean that one gene acts on the other.

IBA57 has its state changed by OGA.
IBA57 is affected by Aflatoxin B2 alpha [PMID 30157460]; Arsenic [PMID 25304211]; N(alpha)-methyl-L-tryptophan [PMID 31054353]; aristolochic acid A [PMID 33212167]; benzo[a]pyrene [PMID 27901495]; bisphenol A [PMID 31601247]; bisphenol F [PMID 34186270]; butanal [PMID 26079696]; cisplatin [PMID 27392435]; enzyme inhibitor [PMID 23301498]; fulvestrant [PMID 31601247]; methylmercury chloride [PMID 28001369]; perfluorooctanoic acid [PMID 26879310]; valproic acid [PMID 24935251, 29154799].